Regulon: NrdR regulon
Species: Corynebacterium urealyticum DSM 7109
Database: RegPrecise 3
Biological process: Deoxyribonucleotide biosynthesis
Effector: Deoxyribonucleotides
Regulator family: NrdR
Regulator locus tag: cur_0886
Regulog: NrdR - Corynebacteriaceae
Regulator type: Transcription factor
Regulation mode: repressor
Size: 6 genes in 2 operons
Method: comparative genomics reconstruction; positions are relative to the first gene's start codon

Regulated operons:
Operon nrdD-nrdG
  Sites: CCACAATATGTAGACA at -156 (score 3.6); CTTCCATATCTAGCGC at -125 (score 3.5)
  nrdD (cur_0305): Ribonucleotide reductase of class III (anaerobic), large subunit (EC 1.17.4.2)
  nrdG (cur_0304): Ribonucleotide reductase of class III (anaerobic), activating protein (EC 1.97.1.4)
Operon nrdH-cur_1483-nrdI-nrdE
  Sites: GCTCAACATGTAGTGG at -206 (score 4.7); CCACAATATCTAGTGT at -152 (score 5); GCCCAAAATATTGTGG at -120 (score 4.1)
  nrdH (cur_1484): Glutaredoxin-like protein NrdH, required for reduction of Ribonucleotide reductase class Ib
  cur_1483: hypothetical protein
  nrdI (cur_1482): Ribonucleotide reduction protein NrdI
  nrdE (cur_1481): Ribonucleotide reductase of class Ib (aerobic), alpha subunit (EC 1.17.4.1)
